Pathway figure: Antiviral Innate Immune Responses in Autoimmunity: Receptors, Pathways, and Therapeutic Targeting
Paper: Antiviral Innate Immune Responses in Autoimmunity: Receptors, Pathways, and Therapeutic Targeting. Eirini Maria Stergioti, et al. Biomedicines. 2022 Nov;10(11):2820. PMC9687478, F1
Candidate Homo sapiens genes, from OCR of the figure and alias matching: CGAS, TBK1, IRF3, MYD88, TLR1, TLR2, TLR6, IRAK4, TRAF6, IRAK1, IRAK2, IRF7, TLR4, MAVS, TLR7, TLR8, TLR9, TLR3
Candidate Mus musculus genes, from OCR of the figure and alias matching: Cgas, Tbk1, Irf3, Myd88, Tlr1, Tlr2, Tlr6, Irak4, Traf6, Irak1, Irak2, Irf7, Tlr4, Mavs, Tlr7, Tlr8, Tlr9, Tlr3

Caption: Innate immune cells sense viruses using distinct pattern recognition receptors (PRRs). Surface Toll-like receptors (TLRs) and TLRs located in endosomes, cytosolic nucleic acid sensors, RLRs, and DNA sensors detect viral nucleic acids or viral proteins. Most viral proteins are either components of the capsid or the envelope of the virus. Viral envelope glycoproteins are sensed via surface TLRs, such as TLR1/2, TLR2/6, and TLR4. Homo- or heterodimer formation initiates signaling to the two major downstream adaptor molecules, myeloid differentiation primary response 88 (MyD88) and Toll-interleukin-1 receptor (TIR) domain-containing adapter-inducing IFN-β (TRIF). Downstream signaling from surface TLRs requires the MyD88-dependent pathway. In endosomes, TLR3 detects double-stranded RNA (dsRNA); TLR7/8 detects single-stranded RNA (ssRNA), while TLR9 detects CpG DNA. TLR7/8 and TLR9 recruit the signaling adaptor molecule MyD88 to activate the IκB kinase (IKK) complex, resulting in the activation of nuclear factor kappa-light-chain-enhancer of activated B cell (NF-κB) and interferon regulatory factor (IRF) family members. In contrast, TLR3 binds with TRIF in order to activate downstream signaling, resulting in IRF3/7 translocation to the nucleus. The cytosolic sensors, retinoic acid-inducible gene I (RIG-I) and melanoma differentiation-associated gene 5 (MDA-5), sense viral dsRNA, and signal transduction occurs through the adaptor molecule mitochondrial antiviral-signaling protein (MAVS) located at the mitochondria that activates the TANK-binding kinase-1 (TBK1) and IκB kinase ε (IKKε) complex resulting in activation of NF-κB and IRFs. Cytoplasmic DNA is sensed through cytosolic DNA sensor cyclic GMP–AMP synthase (cGAS), which synthesizes cyclic guanosine monophosphate-adenosine monophosphate (cGAMP) in order to induce the ER-resident stimulator of interferon genes (STING) and leads to the activation of downstream molecules through the TBK1/IKKε complex. When NF-κB and IRFs are activated, they translocate to the nucleus and trigger the expression of proinflammatory cytokines and type I interferon (IFN) production. Secretion of these proteins promotes interferon-stimulated genes (ISGs) production, which results in the establishment of the “antiviral state”, recruitment of innate immune cells to sites of infection, and activation of the adaptive immunity to shape the overall antiviral immune response.
